Pathway figure: Action involved in nitrite-mediated vasorelaxation, including the canonical nitrite reduction pathway (left—blue panel) and the novel nitrite oxidation pathway (right—red panel)
Paper: Long-lasting blood pressure lowering effects of nitrite are NO-independent and mediated by hydrogen peroxide, persulfides, and oxidation of protein kinase G1α redox signalling. Martin Feelisch, et al. Cardiovasc Res. 2020 Jan 1;116(1):51-62. PMC6918062, F7

Caption: Proposed mechanism of action involved in nitrite-mediated vasorelaxation, including the canonical nitrite reduction pathway (left—blue panel) and the novel nitrite oxidation pathway (right—red panel).
